inositol-mannose-P-inositol-P-P-ceramide (cpd16810) in ModelSEED biochemistry

Formed in:
- 1-Phosphatidyl-myo-inositol + mannose-inositol-P-P-ceramide <=> H2O + inositol-mannose-P-inositol-P-P-ceramide (rxn13014)
Consumed in:
- 0.005603 Ergosterol + 3.2e-05 Lanosterol + 0.000114 Fecosterol + 1.5e-05 Zymosterol + 0.000125 5,7,22,24(28)-Ergostatetraenol + 0.000373 ps_BS + 0.000697 Phosphatidylethanolamine + 0.002884 Lecithin + 0.000781 Triglyceride + 0.001531 1-Phosphatidyl-myo-inositol + 9.6e-05 Episterol + 5.6e-05 4,4-dimethylzymosterol + 0.000812 ergosterol-ester + 6.6e-05 inositol-mannose-P-inositol-P-D-ceramide + 0.000351 inositol-mannose-P-inositol-P-P-ceramide + 0.000206 acyl-acid <=> lipids (rxn12877)
- 0.005155 Ergosterol + 7.4e-05 Lanosterol + 6.8e-05 Fecosterol + 1.5e-05 Zymosterol + 0.000167 5,7,22,24(28)-Ergostatetraenol + 0.000302 ps_BS + 8.3e-05 Phosphatidylethanolamine + 0.00166 Lecithin + 0.003618 Triglyceride + 0.001656 1-Phosphatidyl-myo-inositol + 6.2e-05 Episterol + 4.6e-05 4,4-dimethylzymosterol + 0.004632 ergosterol-ester + 9e-06 inositol-mannose-P-inositol-P-D-ceramide + 7.5e-05 inositol-mannose-P-inositol-P-P-ceramide + 0.000723 acyl-acid <=> lipids (rxn13038)